RHEA:28683: ubiquinone-8 + L-aspartate = iminosuccinate + ubiquinol-8

Left side:
- ubiquinone-8: CHEBI:61683; formula C49H74O4, charge 0; SMILES COC1=C(OC)C(=O)C(C/C=C(\C)CC/C=C(\C)CC/C=C(\C)CC/C=C(\C)CC/C=C(\C)CC/C=C(\C)CC/C=C(\C)CCC=C(C)C)=C(C)C1=O
- L-aspartate [L-aspartate(1−)]: CHEBI:29991; formula C4H6NO4, charge -1; SMILES [NH3+][C@@H](CC(=O)[O-])C(=O)[O-]
Right side:
- iminosuccinate [iminoaspartate(1−)]: CHEBI:77875; formula C4H4NO4, charge -1; SMILES [NH2+]=C(CC(=O)[O-])C(=O)[O-]
- ubiquinol-8: CHEBI:61682; formula C49H76O4, charge 0; SMILES COc1c(O)c(C)c(C/C=C(\C)CC/C=C(\C)CC/C=C(\C)CC/C=C(\C)CC/C=C(\C)CC/C=C(\C)CC/C=C(\C)CCC=C(C)C)c(O)c1OC
Reaction SMILES (left to right): COC1=C(OC)C(=O)C(C/C=C(\C)CC/C=C(\C)CC/C=C(\C)CC/C=C(\C)CC/C=C(\C)CC/C=C(\C)CC/C=C(\C)CCC=C(C)C)=C(C)C1=O.[NH3+][C@@H](CC(=O)[O-])C(=O)[O-]>>[NH2+]=C(CC(=O)[O-])C(=O)[O-].COC1=C(O)C(C)=C(C/C=C(\C)CC/C=C(\C)CC/C=C(\C)CC/C=C(\C)CC/C=C(\C)CC/C=C(\C)CC/C=C(\C)CCC=C(C)C)C(O)=C1OC
Status: approved, chemically balanced.

Literature: PMID:9405056
